Potassium chloride (JP19/USP)
KEGG drug D02060
Also called: K-dur (TN); KCL (TN); Kaon-Cl (TN); Klor-con (TN); Klotrix (TN)

[Properties]
- Formula: K. Cl
- Exact mass: 73.9326
- Mol weight: 74.55

[Efficacy]
- Supplement (potassium), Replenisher (electrolyte)

[Diseases]
- Hypokalemic familial periodic paralysis

[Class]
- Gastrointestinal agent
- DG02017  Potassium

[Products]
- KLOR-CON (Upsher-Smith Laboratories), KLOR-CON (Upsher-Smith Laboratories), KLOR-CON M (Cardinal Health 107), KLOR-CON M (Upsher-Smith Laboratories), POTASSIUM CHLORIDE (A-S Medication Solutions), POTASSIUM CHLORIDE (A-S Medication Solutions), POTASSIUM CHLORIDE (A-S Medication Solutions), POTASSIUM CHLORIDE (A-S Medication Solutions), POTASSIUM CHLORIDE (A-S Medication Solutions), POTASSIUM CHLORIDE (A-S Medication Solutions), POTASSIUM CHLORIDE (A-S Medication Solutions), POTASSIUM CHLORIDE (A-S Medication Solutions), POTASSIUM CHLORIDE (A-S Medication Solutions), POTASSIUM CHLORIDE (A-S Medication Solutions), POTASSIUM CHLORIDE (A-S Medication Solutions), POTASSIUM CHLORIDE (A-S Medication Solutions), POTASSIUM CHLORIDE (A-S Medication Solutions), POTASSIUM CHLORIDE (A-S Medication Solutions), POTASSIUM CHLORIDE (A-S Medication Solutions), POTASSIUM CHLORIDE (A-S Medication Solutions), POTASSIUM CHLORIDE (A-S Medication Solutions), POTASSIUM CHLORIDE (ANI Pharmaceuticals), POTASSIUM CHLORIDE (ATLANTIC BIOLOGICALS CORP.), POTASSIUM CHLORIDE (ATLANTIC BIOLOGICALS CORP.), POTASSIUM CHLORIDE (Actavis Pharma), POTASSIUM CHLORIDE (Actavis Pharma), POTASSIUM CHLORIDE (Adare Pharmaceuticals), POTASSIUM CHLORIDE (Advagen Pharma Limited), POTASSIUM CHLORIDE (Advagen Pharma Limited), POTASSIUM CHLORIDE (Advagen Pharma), POTASSIUM CHLORIDE (Advagen Pharma), POTASSIUM CHLORIDE (Ajenat Pharmaceuticals LLC), POTASSIUM CHLORIDE (American Health Packaging), POTASSIUM CHLORIDE (American Health Packaging), POTASSIUM CHLORIDE (American Health Packaging), POTASSIUM CHLORIDE (American Health Packaging), POTASSIUM CHLORIDE (American Health Packaging), POTASSIUM CHLORIDE (American Health Packaging), POTASSIUM CHLORIDE (Amneal Pharmaceuticals NY LLC), POTASSIUM CHLORIDE (Amneal Pharmaceuticals NY LLC), POTASSIUM CHLORIDE (Amneal Pharmaceuticals of New York LLC), POTASSIUM CHLORIDE (Aphena Pharma Solutions - Tennessee), POTASSIUM CHLORIDE (Aphena Pharma Solutions - Tennessee), POTASSIUM CHLORIDE (Aphena Pharma Solutions - Tennessee), POTASSIUM CHLORIDE (Aphena Pharma Solutions - Tennessee), POTASSIUM CHLORIDE (Aphena Pharma Solutions - Tennessee), POTASSIUM CHLORIDE (Aphena Pharma Solutions - Tennessee), POTASSIUM CHLORIDE (Aphena Pharma Solutions - Tennessee), POTASSIUM CHLORIDE (Aurobindo Pharma Limited), POTASSIUM CHLORIDE (Aurobindo Pharma Limited), POTASSIUM CHLORIDE (Aurobindo Pharma Limited), POTASSIUM CHLORIDE (AvKARE), POTASSIUM CHLORIDE (AvKARE), POTASSIUM CHLORIDE (AvKARE), POTASSIUM CHLORIDE (AvPAK), POTASSIUM CHLORIDE (AvPAK), POTASSIUM CHLORIDE (B. Braun Medical), POTASSIUM CHLORIDE (BPI Labs LLC), POTASSIUM CHLORIDE (BluePoint Laboratories), POTASSIUM CHLORIDE (BluePoint Laboratories), POTASSIUM CHLORIDE (BluePoint Laboratories), POTASSIUM CHLORIDE (Bryant Ranch Prepack), POTASSIUM CHLORIDE (Bryant Ranch Prepack), POTASSIUM CHLORIDE (Bryant Ranch Prepack), POTASSIUM CHLORIDE (Bryant Ranch Prepack), POTASSIUM CHLORIDE (Bryant Ranch Prepack), POTASSIUM CHLORIDE (Bryant Ranch Prepack), POTASSIUM CHLORIDE (Bryant Ranch Prepack), POTASSIUM CHLORIDE (Bryant Ranch Prepack), POTASSIUM CHLORIDE (Bryant Ranch Prepack), POTASSIUM CHLORIDE (Camber Pharmaceuticals), POTASSIUM CHLORIDE (Camber Pharmaceuticals), POTASSIUM CHLORIDE (Direct_Rx), POTASSIUM CHLORIDE (Dr. Reddy's Laboratories), POTASSIUM CHLORIDE (Epic Pharma), POTASSIUM CHLORIDE (Epic Pharma), POTASSIUM CHLORIDE (Fresenius Kabi USA), POTASSIUM CHLORIDE (Fresenius Kabi USA), POTASSIUM CHLORIDE (Glenmark Pharmaceuticals), POTASSIUM CHLORIDE (Glenmark Pharmaceuticals), POTASSIUM CHLORIDE (Granules India), POTASSIUM CHLORIDE (Granules Pharmaceuticals), POTASSIUM CHLORIDE (Granules Pharmaceuticals), POTASSIUM CHLORIDE (Guardian Drug Company), POTASSIUM CHLORIDE (Guardian Drug Company), POTASSIUM CHLORIDE (HF Acquisition Co LLC), POTASSIUM CHLORIDE (HF Acquisition Co LLC), POTASSIUM CHLORIDE (Henry Schein), POTASSIUM CHLORIDE (Henry Schein), POTASSIUM CHLORIDE (Heritage Pharmaceuticals Inc. d/b/a Avet Pharmaceuticals), POTASSIUM CHLORIDE (Hospira), POTASSIUM CHLORIDE (Kesin Pharma Corporation), POTASSIUM CHLORIDE (Kesin Pharma Corporation), POTASSIUM CHLORIDE (Lupin Pharmaceuticals), POTASSIUM CHLORIDE (Lupin Pharmaceuticals), POTASSIUM CHLORIDE (Lupin Pharmaceuticals), POTASSIUM CHLORIDE (Lupin Pharmaceuticals), POTASSIUM CHLORIDE (Macleods Pharmaceuticals Limited), POTASSIUM CHLORIDE (Macleods Pharmaceuticals Limited), POTASSIUM CHLORIDE (Major Pharmaceuticals), POTASSIUM CHLORIDE (Major Pharmaceuticals), POTASSIUM CHLORIDE (Major Pharmaceuticals), POTASSIUM CHLORIDE (Major Pharmaceuticals), POTASSIUM CHLORIDE (Major Pharmaceuticals), POTASSIUM CHLORIDE (McKesson Corporation dba SKY Packaging), POTASSIUM CHLORIDE (Mckesson Corporation DBA SKY Packaginng), POTASSIUM CHLORIDE (Mylan Pharmaceuticals), POTASSIUM CHLORIDE (NCS HealthCare of KY), POTASSIUM CHLORIDE (NCS HealthCare of KY), POTASSIUM CHLORIDE (NCS HealthCare of KY), POTASSIUM CHLORIDE (Nexus Pharamaceuticals), POTASSIUM CHLORIDE (Northstar Rx LLC), POTASSIUM CHLORIDE (Northstar Rx LLC), POTASSIUM CHLORIDE (Northstar Rx LLC), POTASSIUM CHLORIDE (Northwind Health Company), POTASSIUM CHLORIDE (Northwind Health Company), POTASSIUM CHLORIDE (Northwind Health Company), POTASSIUM CHLORIDE (Northwind Health Company), POTASSIUM CHLORIDE (Novel Laboratories), POTASSIUM CHLORIDE (PAI Holdings), POTASSIUM CHLORIDE (PD-Rx Pharmaceuticals), POTASSIUM CHLORIDE (PD-Rx Pharmaceuticals), POTASSIUM CHLORIDE (PD-Rx Pharmaceuticals), POTASSIUM CHLORIDE (PD-Rx Pharmaceuticals), POTASSIUM CHLORIDE (PD-Rx Pharmaceuticals), POTASSIUM CHLORIDE (PD-Rx Pharmaceuticals), POTASSIUM CHLORIDE (Preferred Pharmaceuticals), POTASSIUM CHLORIDE (Proficient Rx LP), POTASSIUM CHLORIDE (Proficient Rx LP), POTASSIUM CHLORIDE (Proficient Rx LP), POTASSIUM CHLORIDE (REMEDYREPACK), POTASSIUM CHLORIDE (REMEDYREPACK), POTASSIUM CHLORIDE (Redpharm Drug), POTASSIUM CHLORIDE (Redpharm Drug), POTASSIUM CHLORIDE (Saptalis Pharmaceuticals), POTASSIUM CHLORIDE (Slate Run Pharmaceuticals), POTASSIUM CHLORIDE (Slate Run Pharmaceuticals), POTASSIUM CHLORIDE (Solco Healthcare LLC), POTASSIUM CHLORIDE (Solco Healthcare LLC), POTASSIUM CHLORIDE (Strides Pharma Science Limited), POTASSIUM CHLORIDE (Strides Pharma Science Limited), POTASSIUM CHLORIDE (Sun Pharmaceutical Industries), POTASSIUM CHLORIDE (Sun Pharmaceutical Industries), POTASSIUM CHLORIDE (Tris Pharma), POTASSIUM CHLORIDE (Upsher-Smith Laboratories), POTASSIUM CHLORIDE (Upsher-Smith Laboratories), POTASSIUM CHLORIDE (Upsher-SmithLaboratories), POTASSIUM CHLORIDE (Virtus Pharmaceuticals), POTASSIUM CHLORIDE (XLCare Pharmaceuticals), POTASSIUM CHLORIDE (Zydus Lifesciences Limited), POTASSIUM CHLORIDE (Zydus Pharmaceuticals (USA)), POTASSIUM CHLORIDE (Zydus Pharmaceuticals (USA)), POTASSIUM CHLORIDE ER (Direct_Rx), POTASSIUM CHLORIDE ER (Direct_Rx), POTASSIUM CHLORIDE ER (Direct_Rx), POTASSIUM CHLORIDE EXTENDED RELEASE (Aphena Pharma Solutions - Tennessee), POTASSIUM CHLORIDE EXTENDED RELEASE (Bryant Ranch Prepack), POTASSIUM CHLORIDE EXTENDED RELEASE (Granules Pharmaceuticals), POTASSIUM CHLORIDE EXTENDED RELEASE (REMEDYREPACK), POTASSIUM CHLORIDE EXTENDED RELEASE (Rising Pharma Holdings), POTASSIUM CHLORIDE EXTENDED-RELEASE (A-S Medication Solutions), POTASSIUM CHLORIDE EXTENDED-RELEASE (A-S Medication Solutions), POTASSIUM CHLORIDE EXTENDED-RELEASE (American Health Packaging), POTASSIUM CHLORIDE EXTENDED-RELEASE (Atlantic Biologicals Corp.), POTASSIUM CHLORIDE EXTENDED-RELEASE (Bluepoint Laboratories), POTASSIUM CHLORIDE EXTENDED-RELEASE (Bryant Ranch Prepack), POTASSIUM CHLORIDE EXTENDED-RELEASE (Bryant Ranch Prepack), POTASSIUM CHLORIDE EXTENDED-RELEASE (Bryant Ranch Prepack), POTASSIUM CHLORIDE EXTENDED-RELEASE (Bryant Ranch Prepack), POTASSIUM CHLORIDE EXTENDED-RELEASE (Bryant Ranch Prepack), POTASSIUM CHLORIDE EXTENDED-RELEASE (Bryant Ranch Prepack), POTASSIUM CHLORIDE EXTENDED-RELEASE (Bryant Ranch Prepack), POTASSIUM CHLORIDE EXTENDED-RELEASE (Bryant Ranch Prepack), POTASSIUM CHLORIDE EXTENDED-RELEASE (Bryant Ranch Prepack), POTASSIUM CHLORIDE EXTENDED-RELEASE (Bryant Ranch Prepack), POTASSIUM CHLORIDE EXTENDED-RELEASE (Bryant Ranch Prepack), POTASSIUM CHLORIDE EXTENDED-RELEASE (Bryant Ranch Prepack), POTASSIUM CHLORIDE EXTENDED-RELEASE (Granules India), POTASSIUM CHLORIDE EXTENDED-RELEASE (Granules Pharmaceuticals), POTASSIUM CHLORIDE EXTENDED-RELEASE (Major Pharmaceuticals), POTASSIUM CHLORIDE EXTENDED-RELEASE (NCS HealthCare of KY), POTASSIUM CHLORIDE EXTENDED-RELEASE (Preferred Pharmaceuticals), POTASSIUM CHLORIDE EXTENDED-RELEASE (Proficient Rx LP), POTASSIUM CHLORIDE EXTENDED-RELEASE (Proficient Rx LP), POTASSIUM CHLORIDE EXTENDED-RELEASE (REMEDYREPACK), POTASSIUM CHLORIDE EXTENDED-RELEASE (REMEDYREPACK), POTASSIUM CHLORIDE EXTENDED-RELEASE (REMEDYREPACK), POTASSIUM CHLORIDE EXTENDED-RELEASE (Redpharm Drug), POTASSIUM CHLORIDE EXTENDED-RELEASE (Sun Pharmaceutical Industries), POTASSIUM CHLORIDE FOR ORAL SOLUTION (Ajenat Pharmaceuticals LLC), POTASSIUM CHLORIDE FOR ORAL SOLUTION (BPI Labs LLC), POTASSIUM CHLORIDE FOR ORAL SOLUTION (Granules Pharmaceuticals), POTASSIUM CHLORIDE FOR ORAL SOLUTION (Marlex Pharmaceuticals), POTASSIUM CHLORIDE FOR ORAL SOLUTION (Marlex Pharmaceuticals), POTASSIUM CHLORIDE FOR ORAL SOLUTION (Somerset Therapeutics)

[Classification]
- Anatomical Therapeutic Chemical (ATC) classification > A ALIMENTARY TRACT AND METABOLISM > A12 MINERAL SUPPLEMENTS > A12B POTASSIUM > A12BA Potassium > A12BA01 Potassium chloride
- Anatomical Therapeutic Chemical (ATC) classification > B BLOOD AND BLOOD FORMING ORGANS > B05 BLOOD SUBSTITUTES AND PERFUSION SOLUTIONS > B05X I.V. SOLUTION ADDITIVES > B05XA Electrolyte solutions > B05XA01 Potassium chloride
- USP drug classification > Electrolytes/Minerals/Metals/Vitamins > Electrolyte/ Mineral Replacement > Potassium
- Therapeutic category of drugs in Japan > 3  Agents affecting metabolism > 32  Nutrients, tonics > 322  Mineral preparations > 3229  Others
- Therapeutic category of drugs in Japan > 3  Agents affecting metabolism > 33  Blood and body fluid agents > 331  Blood substitutes > 3319  Others
- Classification of Japanese OTC drugs > Agents for ophthalmologic use > 65 Artificial tear
- Risk category of Japanese OTC drugs > Third-class OTC drugs > Inorganic and organic chemicals > Potassium chloride
- Drug groups > Gastrointestinal agent > DG02017  Potassium
- Drugs listed in the Japanese Pharmacopoeia > Chemicals

[Comment]
- Therapeutic category: 3229 3319
- ATC code: A12BA01 B05XA01
- Product: D02060<JP/US>
- Product (mixture): D04109<JP> D04113<JP> D04424<JP> D04981<JP> D05329<JP/US> D07703<JP> D08814<JP> D08816<JP> D11174<JP> D11552<US>

[Cross-references]
- CAS: 7447-40-7
- PubChem: 7849122
- ChEBI: 32588
- J-GLOBAL: J3.740K
